# YhcF regulon

Organism: Blautia hansenii DSM 20583
Source: RegPrecise 3
Regulator type: Transcription factor
Size: 3 genes in 1 operons
Method: comparative genomics reconstruction; positions are relative to the first gene's start codon

Regulated operons:
Operon yhcF-yhcG-yhcI
  Site: ATTGTACTAATCAAATAATACAGT at -59 (score 6.3)
  yhcF (BLAHAN_00454): Transcriptional regulator, GntR family
  yhcG (BLAHAN_00455): ABC-type multidrug transport system, ATPase component
  yhcI (BLAHAN_00456): ABC-type multidrug transport system, permease component

Biological process: Multidrug resistance; Multidrug efflux
Regulator family: GntR/Others
Regulator locus tag: BLAHAN_00454
Regulog: YhcF - Clostridia-3
